Pathway: 1,4-dihydroxy-2-naphthoate biosynthesis
Organism: Cytophaga hutchinsonii (strain ATCC 33406 / DSM 1761 / CIP 103989 / NBRC 15051 / NCIMB 9469 / D465)

Class: Quinol/quinone metabolism

Sub-pathway: 1,4-dihydroxy-2-naphthoate from chorismate
Step 2 of 7: 2-succinyl-5-enolpyruvyl-6-hydroxy-3-cyclohexene-1-carboxylate synthase, gene menD (CHU_1759), UniProt Q11U88, EC 2.2.1.9
  isochorismate + 2-oxoglutarate + H(+) = 5-enolpyruvoyl-6-hydroxy-2-succinyl-cyclohex-3-ene-1-carboxylate + CO2 [RHEA:25593]
  Cofactors: Mg(2+), Mn(2+), thiamine diphosphate
  Evidence for the pathway: by sequence model
